Possible Homo sapiens genes, matched automatically to the figure's text: EIF4E, EIF4B, EIF4H, EFS, ELF3, ELF5, EIF5, EIF5B

Caption: Simplified model of translation initiation. In the canonical cap-dependent initiation pathway in eukaryotes (reviewed in ), the eIF2·GTP·methionyl-initiator transfer RNA (Met-tRNAiMet) ternary complex (TC) precedes mRNA in binding to the 40S ribosomal subunit. A latch (blue) between the head and body of the vacant 40S subunit blocks mRNA binding. Binding of eIF1 and eIF1A opens the latch and creates a new connection (denoted in grey and marked by an asterisk). Subsequent binding of the eIF2·GTP·Met-tRNAiMet TC (GTP is denoted by a green circle), eIF5 and eIF3 generates the 43S pre-initiation complex. For simplicity, only the eIF3j subunit, which binds near the A-site of the 40S ribosome, is depicted. Secondary structure in the mRNA prevents ribosome association; the helicase eIF4A unwinds the structure and facilitates ribosome binding in conjunction with eIF4B/eIF4H, eIF4E, eIF4G and PABP. The 43S complex binds to the mRNA near the cap and scans in a 3′ direction. Recognition of the AUG start codon through base pairing with tRNAiMet triggers eIF1 displacement and release of Pi from eIF2·GDP (GDP is denoted by a red circle; ; ). Subsequent release of eIF5, eIF2·GDP and eIF3, and association of eIF5B·GTP through, in part, the carboxyl terminus of eIF1A, promotes 60S subunit association. Formation of the 80S ribosome triggers GTP hydrolysis and release of eIF5B and eIF1A, and the ribosome proceeds to translation elongation (; ; ). eIF2, eukaryotic initiation factor 2; n, 40S neck; mRNA, messenger RNA; PABP, poly(A)-binding protein; Pi, inorganic phosphate; pt, platform.
Paper: Getting the message in protein synthesis. Keystone Symposium on Translational Regulatory Mechanisms. Mauro Costa-Mattioli, et al. EMBO Rep. 2008 Oct;9(10):954-959. PMC2572128, F1
Pathway figure: Simplified model of translation initiation
